Reaction: H(+) + ADP + L-glutamate + phosphate = ATP + 5-oxo-L-proline + 2 H2O
Mass and charge balanced.

The same reaction in each source database:
- BiGG: ADP C10H12N5O10P2 + L-Glutamate + H+ + Phosphate = ATP C10H12N5O13P3 + 2 H2O H2O + 5-Oxoproline
- KEGG: ATP + 5-Oxoproline + 2 H2O <=> ADP + Orthophosphate + L-Glutamate
- MetaCyc: 5-oxo-L-proline + 2 H2O + ATP => H+ + L-glutamate + phosphate + ADP
- Rhea: 5-oxo-L-proline + ATP + 2 H2O = L-glutamate + ADP + phosphate + H(+)
- SABIO-RK: ATP + 2 H2O + 5-Oxoproline = ADP + Phosphate + L-Glutamate
- SABIO-RK: ATP + 2 H2O + 5-Oxo-L-proline = ADP + Phosphate + L-Glutamate
- ModelSEED: 2 H2O + ATP + 5-Oxoproline = ADP + Phosphate + L-Glutamate + H+
- VMH: 2 Water + ATP + 5-oxoprolinate => h + ADP + hydrogenphosphate + L-glutamate

Names: 5-Oxoproline amidohydrolase (ATP-hydrolysing) (ir); 5-oxo-L-proline amidohydrolase (ATP-hydrolysing); 5-OXOPROLINASE-(ATP-HYDROLYSING)-RXN; 5-Oxoproline amidohydrolase (ATP-hydrolysing); 5-oxo-L-prolinase; 5-oxoprolinase; 5-oxoprolinase (ATP-hydrolysing); L-pyroglutamate hydrolase; R00251; oxoprolinase; pyroglutamase; pyroglutamase (ATP-hydrolysing); pyroglutamate hydrolase; pyroglutamic hydrolase; reac_125; 5-oxoprolinase (ATP-hydrolyzing)
EC numbers: 3.5.2.9 (5-oxoprolinase (ATP-hydrolyzing))
Source identifiers: BiGG OPAH, KEGG R00251, MetaCyc 5-OXOPROLINASE-ATP-HYDROLYSING-RXN, Rhea 10348, SABIO-RK 759, SABIO-RK 8623, ModelSEED rxn00186, ModelSEED rxn30590, VMH OPAHir
MetaNetX MNXR138674
